1-octadecanoyl-2-hexadecanoyl-sn-glycero-3-phosphocholine + 1,2-di-(9Z-octadecenoyl)-sn-glycero-3-phosphoethanolamine = N-octadecanoyl-1,2-di-(9Z-octadecenoyl)-sn-glycero-3-phosphoethanolamine + 2-hexadecanoyl-sn-glycero-3-phosphocholine + H(+)
Rhea reaction RHEA:55248

Participants:
- 1-octadecanoyl-2-hexadecanoyl-sn-glycero-3-phosphocholine [1-stearoyl-2-palmitoyl-sn-glycero-3-phosphocholine]: CHEBI:75026; formula C42H84NO8P, charge 0; SMILES CCCCCCCCCCCCCCCCCC(=O)OC[C@H](COP(=O)([O-])OCC[N+](C)(C)C)OC(=O)CCCCCCCCCCCCCCC
- 1,2-di-(9Z-octadecenoyl)-sn-glycero-3-phosphoethanolamine [1,2-dioleoyl-sn-glycero-3-phosphoethanolamine zwitterion]: CHEBI:74986; formula C41H78NO8P, charge 0; SMILES CCCCCCCC/C=C\CCCCCCCC(=O)OC[C@H](COP(=O)([O-])OCC[NH3+])OC(=O)CCCCCCC/C=C\CCCCCCCC
- N-octadecanoyl-1,2-di-(9Z-octadecenoyl)-sn-glycero-3-phosphoethanolamine [N-stearoyl-1,2-dioleoyl-sn-glycero-3-phosphoethanolamine(1−)]: CHEBI:85292; formula C59H111NO9P, charge -1; SMILES CCCCCCCC/C=C\CCCCCCCC(=O)OC[C@H](COP(=O)([O-])OCCNC(=O)CCCCCCCCCCCCCCCCC)OC(=O)CCCCCCC/C=C\CCCCCCCC
- 2-hexadecanoyl-sn-glycero-3-phosphocholine [2-palmitoyl-sn-glycero-3-phosphocholine]: CHEBI:76078; formula C24H50NO7P, charge 0; SMILES CCCCCCCCCCCCCCCC(=O)O[C@H](CO)COP(=O)([O-])OCC[N+](C)(C)C
- H(+) [hydron]: CHEBI:15378; formula H, charge 1; SMILES [H+]
Reaction SMILES (left to right): CCCCCCCCCCCCCCCCCC(=O)OC[C@H](COP(=O)([O-])OCC[N+](C)(C)C)OC(=O)CCCCCCCCCCCCCCC.CCCCCCCC/C=C\CCCCCCCC(=O)OC[C@H](COP(=O)([O-])OCC[NH3+])OC(=O)CCCCCCC/C=C\CCCCCCCC>>CCCCCCCC/C=C\CCCCCCCC(=O)OC[C@H](COP(=O)([O-])OCCNC(=O)CCCCCCCCCCCCCCCCC)OC(=O)CCCCCCC/C=C\CCCCCCCC.CCCCCCCCCCCCCCCC(=O)O[C@H](CO)COP(=O)([O-])OCC[N+](C)(C)C.[H+]
Status: approved, chemically balanced.
Specific form of: a 1,2-diacyl-sn-glycero-3-phosphoethanolamine + a 1,2-diacyl-sn-glycero-3-phosphocholine = an N-acyl-1,2-diacyl-sn-glycero-3-phosphoethanolamine + a 2-acyl-sn-glycero-3-phosphocholine + H(+) (RHEA:45188)

Enzymes curated in Swiss-Prot (2 proteins, 2 organisms):
- Mus musculus (Mouse): Pla2g4e, Cytosolic phospholipase A2 epsilon (Q50L42; physiological direction left-to-right; experimental; PMID:27399000)
- Homo sapiens (Human): PLA2G4E, Cytosolic phospholipase A2 epsilon (Q3MJ16; physiological direction left-to-right; by similarity)

Literature: PMID:27399000
